Data on one enzyme class from the literature (BRENDA) (part 9 of 9)
Reaction: ATP + (deoxyribonucleotide)n-3'-hydroxyl + 5'-phospho-(deoxyribonucleotide)m = (deoxyribonucleotide)n+m + AMP + diphosphate
Application in Escherichia coli: analysis piezoelectric method for DNA point mutation detection based on DNA ligase reaction and nano-Au-amplified DNA probe [Pang 2006]
Function in Toxoplasma gondii: malfunction (disruption of MSH-1 results directly in resistance to monensin, salinomycin, and methylnitrourea) [Lavine 2011]; physiological function (monensin activates an MSH-1-dependent cell cycle checkpoint ultimately leading to the death of the parasite) [Lavine 2011]
Localisation in Toxoplasma gondii: mitochondrion [Lavine 2011]
Substrates and products in Ambystoma mexicanum: ATP + (deoxyribonucleotide)n + (deoxyribonucleotide)m -> AMP + diphosphate + (deoxyribonucleotide)n+m (DNA ligase III: repairs single-strand breaks in DNA, but is unable to perform either blunt end ligation or AMP-dependent relaxation of supercoiled DNA. The enzyme can join both the oligo(dT)*poly(rA) and oligo(rA)*poly(dT) hybrid substrates) [Lindahl 1992]
Source tissue in Ambystoma mexicanum: egg (unfertilized, high activity of DNA ligase) [Lindahl 1992]
Molecular weight in Ambystoma mexicanum: 160000 Da [Lindahl 1992]
Substrates and products in Pleurodeles sp.: ATP + (deoxyribonucleotide)n + (deoxyribonucleotide)m -> AMP + diphosphate + (deoxyribonucleotide)n+m (DNA ligase III: repairs single-strand breaks in DNA, but is unable to perform either blunt end ligation or AMP-dependent relaxation of supercoiled DNA. The enzyme can join both the oligo(dT)*poly(rA) and oligo(rA)*poly(dT) hybrid substrates) [Lindahl 1992]
Source tissue in Pleurodeles sp.: egg (unfertilized, high activity of DNA ligase) [Lindahl 1992]
Molecular weight in Pleurodeles sp.: 180000 Da [Lindahl 1992]
Natural substrates and products in Haloferax volcanii: ATP + (deoxyribonucleotide)n + (deoxyribonucleotide)m -> AMP + diphosphate + (deoxyribonucleotide)n+m (ATP-dependent DNA ligase LigA is non-essential for cell viability. Haloferax volcanii also encodes the NAD+-dependent DNA ligase LigN. As with LigA, LigN is also non-essential for cell viability. Simultaneous inactivation of both proteins is lethal, however, indicating that they share an essential function) [Zhao 2006]
Natural substrates and products in Acanthocystis turfacea chlorella virus 1 / Acidobacterium capsulatum ATCC 51196 / Agrotis segetum granulovirus / Aquifex aeolicus VF5 / Archaeoglobus fulgidus DSM 4304 / Chthoniobacter flavus / Cinqassovirus aeh1 / deerpox virus W-848-83 / Dictyostelium discoideum / Emiliania huxleyi virus 86 / Entamoeba histolytica HM-1:IMSS / Enterobacteria phage / Erwinia phage / Escherichia phage V5 / Fowlpox virus / Gemmata obscuriglobus UQM 2246 / goatpox virus Pellor / Heliothis zea nudivirus / Lessievirus bcepil02 / Marseillevirus / Methanosarcina acetivorans C2A / Methylibium petroleiphilum PM1 / Monosiga brevicollis MX1 / myxoma virus / Nanoarchaeum equitans Kin4-M / Nitrosopumilus maritimus SCM1 / Okubovirus SPO1 / Opitutus terrae PB90-1 / Orgyia leucostigma nucleopolyhedrovirus / Ostreococcus virus OsV5 / Paramecium bursaria Chlorella virus 1 / Planctopirus limnophila DSM 3776 / Plutella xylostella granulovirus / Pseudarthrobacter chlorophenolicus A6 / Pseudomonas phage F8 / Ralstonia phage RSB1 / Sphingobacterium spiritivorum ATCC 33300 / Spodoptera litura granulovirus / Staphylococcus epidermidis RP62A / Staphylothermus marinus F1 / Stigmatella aurantiaca DW4/3-1 / swinepox virus / Tetrahymena thermophila / Thermobaculum terrenum ATCC BAA-798 / Thermofilum pendens Hrk 5 / Vibrio phage / Xanthomonas phage / Xylanimonas cellulosilytica DSM 15894: ATP + (deoxyribonucleotide)n + (deoxyribonucleotide)m -> AMP + diphosphate + (deoxyribonucleotide)n+m [Yutin 2009]
Cofactors in Acanthocystis turfacea chlorella virus 1 / Acidobacterium capsulatum ATCC 51196 / Agrotis segetum granulovirus / Aquifex aeolicus VF5 / Archaeoglobus fulgidus DSM 4304 / Chthoniobacter flavus / Cinqassovirus aeh1 / deerpox virus W-848-83 / Dictyostelium discoideum / Emiliania huxleyi virus 86 / Entamoeba histolytica HM-1:IMSS / Enterobacteria phage / Erwinia phage / Escherichia phage V5 / Fowlpox virus / Gemmata obscuriglobus UQM 2246 / goatpox virus Pellor / Heliothis zea nudivirus / Lessievirus bcepil02 / Marseillevirus / Methanosarcina acetivorans C2A / Methylibium petroleiphilum PM1 / Monosiga brevicollis MX1 / myxoma virus / Nanoarchaeum equitans Kin4-M / Nitrosopumilus maritimus SCM1 / Okubovirus SPO1 / Opitutus terrae PB90-1 / Orgyia leucostigma nucleopolyhedrovirus / Ostreococcus virus OsV5 / Paramecium bursaria Chlorella virus 1 / Planctopirus limnophila DSM 3776 / Plutella xylostella granulovirus / Pseudarthrobacter chlorophenolicus A6 / Pseudomonas phage F8 / Ralstonia phage RSB1 / Sphingobacterium spiritivorum ATCC 33300 / Spodoptera litura granulovirus / Staphylococcus epidermidis RP62A / Staphylothermus marinus F1 / Stigmatella aurantiaca DW4/3-1 / swinepox virus / Tetrahymena thermophila / Thermobaculum terrenum ATCC BAA-798 / Thermofilum pendens Hrk 5 / Vibrio phage / Xanthomonas phage / Xylanimonas cellulosilytica DSM 15894: ATP [Yutin 2009]
Substrates and products in eukaryota: ATP + (deoxyribonucleotide)n + (deoxyribonucleotide)m -> AMP + diphosphate + (deoxyribonucleotide)n+m [Engler 1982]
Activators (+) in eukaryota: Reducing agent (reducing agents, e.g. 2-mercaptoethanol or dithiothreitol required) [Engler 1982]
Substrates and products in Entamoeba histolytica HM1:IMSS: ATP + (deoxyribonucleotide)n + (deoxyribonucleotide)m -> AMP + diphosphate + (deoxyribonucleotide)m+n [Cardona-Felix 2010]; DNAligI performs the three conserved steps of a DNA ligation reaction: adenylation, binding to a 5'-phosphorylated nicked DNA substrate and sealing of the nick. DNAligI is also able to ligate a RNA strand upstream of a nucleic acid nick, but not in the downstream or the template position [Cardona-Felix 2010]
Substrates and products in Aeropyrum pernix DSM 11879: ADP + (deoxyribonucleotide)n + (deoxyribonucleotide)m -> AMP + phosphate + (deoxyribonucleotide)n+m (activity with ADP is slightly lower than with ATP) [Jeon 2003]; ATP + (deoxyribonucleotide)n + (deoxyribonucleotide)m -> AMP + diphosphate + (deoxyribonucleotide)n+m (the enzyme is inactive when ATP was substituted by AMP or NAD+) [Jeon 2003]
Substrates and products in Candida albicans: ATP + (deoxyribonucleotide)n + (deoxyribonucleotide)m -> AMP + diphosphate + (deoxyribonucleotide)n+m [Andaluz 1996]
Substrates and products in Sulfurisphaera tokodaii 7: ATP + DNA substrate S4 -> AMP + diphosphate + ? [Lu 2008]
Substrates and products in Ferroplasma acidiphilum YT / DSM 12658: ATP + (deoxyribonucleotide)n + (deoxyribonucleotide)m -> AMP + diphosphate + (deoxyribonucleotide)m+n [Ferrer 2008]
Natural substrates and products in Chthoniobacter flavus Ellin428: ATP + (deoxyribonucleotide)n + (deoxyribonucleotide)m -> AMP + diphosphate + (deoxyribonucleotide)n+m [Yutin 2009]
Substrates and products in Methanocaldococcus jannaschii DSM 2661: ATP + (deoxyribonucleotide)n + (deoxyribonucleotide)m -> AMP + diphosphate + (deoxyribonucleotide)n+m (ATP is the best nucleotide cofactor for Methanocaldococcus jannaschii DNA ligase. dATP also exhibits some activation on ligation. All other nucleotide cofactors, including NAD+, NADH, UTP, CTP, GTP, dTTP, dCTP, and dGTP, play no role in ligation by the enzyme) [Wang 2013]

Enzyme: EC 6.5.1.1: DNA ligase (ATP).
Protein in Escherichia coli: studied in [Pang 2006, Williamson 2016]
Names used in Escherichia coli: b-ADL [Williamson 2016]; bacterial ATP-dependent DNA ligase [Williamson 2016]; Lig E [Williamson 2016]
Protein in Toxoplasma gondii: studied in [Lavine 2011]
Names used in Toxoplasma gondii: MSH-1 [Lavine 2011]
Protein in Ambystoma mexicanum: axolotl [Lindahl 1992]
Protein in Pleurodeles sp.: studied in [Lindahl 1992]
Protein in Haloferax volcanii: studied in [Zhao 2006]
Names used in Haloferax volcanii: ATP-dependent DNA ligase [Zhao 2006]; LigA [Zhao 2006]
Protein in Acanthocystis turfacea chlorella virus 1 / Acidobacterium capsulatum ATCC 51196 / Agrotis segetum granulovirus / Aquifex aeolicus VF5 / Archaeoglobus fulgidus DSM 4304 / Chthoniobacter flavus / Cinqassovirus aeh1 / deerpox virus W-848-83 / Dictyostelium discoideum / Emiliania huxleyi virus 86 / Entamoeba histolytica HM-1:IMSS / Enterobacteria phage / Erwinia phage / Escherichia phage V5 / Fowlpox virus / Gemmata obscuriglobus UQM 2246 / goatpox virus Pellor / Heliothis zea nudivirus / Lessievirus bcepil02 / Marseillevirus / Methanosarcina acetivorans C2A / Methylibium petroleiphilum PM1 / Monosiga brevicollis MX1 / myxoma virus / Nanoarchaeum equitans Kin4-M / Nitrosopumilus maritimus SCM1 / Okubovirus SPO1 / Opitutus terrae PB90-1 / Orgyia leucostigma nucleopolyhedrovirus / Ostreococcus virus OsV5 / Paramecium bursaria Chlorella virus 1 / Planctopirus limnophila DSM 3776 / Plutella xylostella granulovirus / Pseudarthrobacter chlorophenolicus A6 / Pseudomonas phage F8 / Ralstonia phage RSB1 / Sphingobacterium spiritivorum ATCC 33300 / Spodoptera litura granulovirus / Staphylococcus epidermidis RP62A / Staphylothermus marinus F1 / Stigmatella aurantiaca DW4/3-1 / swinepox virus / Tetrahymena thermophila / Thermobaculum terrenum ATCC BAA-798 / Thermofilum pendens Hrk 5 / Vibrio phage / Xanthomonas phage / Xylanimonas cellulosilytica DSM 15894: studied in [Yutin 2009]
Names used in Acanthocystis turfacea chlorella virus 1 / Acidobacterium capsulatum ATCC 51196 / Agrotis segetum granulovirus / Aquifex aeolicus VF5 / Archaeoglobus fulgidus DSM 4304 / Chthoniobacter flavus / Cinqassovirus aeh1 / deerpox virus W-848-83 / Dictyostelium discoideum / Emiliania huxleyi virus 86 / Entamoeba histolytica HM-1:IMSS / Enterobacteria phage / Erwinia phage / Escherichia phage V5 / Fowlpox virus / Gemmata obscuriglobus UQM 2246 / goatpox virus Pellor / Heliothis zea nudivirus / Lessievirus bcepil02 / Marseillevirus / Methanosarcina acetivorans C2A / Methylibium petroleiphilum PM1 / Monosiga brevicollis MX1 / myxoma virus / Nanoarchaeum equitans Kin4-M / Nitrosopumilus maritimus SCM1 / Okubovirus SPO1 / Opitutus terrae PB90-1 / Orgyia leucostigma nucleopolyhedrovirus / Ostreococcus virus OsV5 / Paramecium bursaria Chlorella virus 1 / Planctopirus limnophila DSM 3776 / Plutella xylostella granulovirus / Pseudarthrobacter chlorophenolicus A6 / Pseudomonas phage F8 / Ralstonia phage RSB1 / Sphingobacterium spiritivorum ATCC 33300 / Spodoptera litura granulovirus / Staphylococcus epidermidis RP62A / Staphylothermus marinus F1 / Stigmatella aurantiaca DW4/3-1 / swinepox virus / Tetrahymena thermophila / Thermobaculum terrenum ATCC BAA-798 / Thermofilum pendens Hrk 5 / Vibrio phage / Xanthomonas phage / Xylanimonas cellulosilytica DSM 15894: ATP-dependent DNA ligase [Yutin 2009]
Protein in Campylobacter jejuni / Helicobacter canadensis / Helicobacter cinaedi / Helicobacter pullorum / Helicobacter winghamensis / Photobacterium profundum / Salmonella enterica / Shewanella oneidensis / Staphylococcus aureus / Staphylococcus epidermidis / Vibrio cholerae serotype O1 / Vibrio parahaemolyticus / Vibrio vulnificus / Yersinia pestis: studied in [Williamson 2016]
Names used in Campylobacter jejuni / Helicobacter canadensis / Helicobacter cinaedi / Helicobacter pullorum / Helicobacter winghamensis / Photobacterium profundum / Salmonella enterica / Shewanella oneidensis / Staphylococcus aureus / Staphylococcus epidermidis / Vibrio cholerae serotype O1 / Vibrio parahaemolyticus / Vibrio vulnificus / Yersinia pestis: b-ADL [Williamson 2016]; bacterial ATP-dependent DNA ligase [Williamson 2016]; Lig E [Williamson 2016]
Protein in eukaryota: studied in [Engler 1982]
Protein in Entamoeba histolytica HM1:IMSS: EHI_111060 (C4M5H3) [Cardona-Felix 2010]
Protein in Aeropyrum pernix DSM 11879: lig (Q9YD18) (the ApeLig gene is originally annotated as a protein of 619 amino acids, with a calculated mass of 69196.2 Da. Later it was reannotated as a protein of 602 amino acids (67747.6 Da), in which 17 amino acids are truncated from the N-terminus of the originally annotated protein. The UniProt-number refers to the 602 amino acid protein) [Kiyonari 2007, Jeon 2003]
Protein in Candida albicans: studied in [Andaluz 1996]
Protein in Sulfurisphaera tokodaii 7: lig (Q976G4) [Lu 2008]
Protein in Ferroplasma acidiphilum YT / DSM 12658: Q2PCE4 [Ferrer 2008]
Protein in Chthoniobacter flavus Ellin428: studied in [Yutin 2009]
Protein in Methanocaldococcus jannaschii DSM 2661: lig (Q57635) [Wang 2013]
Protein in Saccharolobus solfataricus P2: lig (Q980T8) [Pascal 2006]

References:
[Lindahl 1992] Lindahl, T.; Barnes, D.E. Mammalian DNA ligases (1992), Annu. Rev. Biochem., 61, 251-281.
[Engler 1982] Engler, M.J.; Richardson, C.C. DNA ligases (1982), The Enzymes, 3rd Ed. (Boyer, P. D. , ed. ), 15, 3-29.
[Andaluz 1996] Andaluz, E.; Larriba, G.; Calderone, R. A Candida albicans gene encoding a DNA ligase (1996), Yeast, 12, 893-898.
[Pang 2006] Pang, L.; Li, J.; Jiang, J.; Shen, G.; Yu, R. DNA point mutation detection based on DNA ligase reaction and nano-Au amplification: a piezoelectric approach (2006), Anal. Biochem., 358, 99-103.
[Zhao 2006] Zhao, A.; Gray, F.C.; MacNeill, S.A. ATP- and NAD+-dependent DNA ligases share an essential function in the halophilic archaeon Haloferax volcanii (2006), Mol. Microbiol., 59, 743-752.
[Lu 2008] Lu, S.; Li, Z; Wang, Z.; Ma, X.; Sheng, D.; Ni, J.; Shen, Y. Spatial subunit distribution and in vitro functions of the novel trimeric PCNA complex from Sulfolobus tokodaii (2008), Biochem. Biophys. Res. Commun., 376, 369-374.
[Ferrer 2008] Ferrer, M.; Golyshina, O.V.; Beloqui, A.; Boettger, L.H.; Andreu, J.M.; Polaina, J.; De Lacey, A.L.; Trautwein, A.X.; Timmis, K.N.; Golyshin, P.N. A purple acidophilic di-ferric DNA ligase from Ferroplasma (2008), Proc. Natl. Acad. Sci. USA, 105, 8878-8883.
[Yutin 2009] Yutin, N.; Koonin, E.V. Evolution of DNA ligases of nucleo-cytoplasmic large DNA viruses of eukaryotes: a case of hidden complexity (2009), Biol. Direct, 4, 51.
[Lavine 2011] Lavine, M.D.; Arrizabalaga, G. The antibiotic monensin causes cell cycle disruption of Toxoplasma gondii mediated through the DNA repair enzyme TgMSH-1 (2011), Antimicrob. Agents Chemother., 55, 745-755.
[Cardona-Felix 2010] Cardona-Felix, C.S.; Pastor-Palacios, G.; Cardenas, H.; Azuara-Liceaga, E.; Brieba, L.G. Biochemical characterization of the DNA ligase I from Entamoeba histolytica (2010), Mol. Biochem. Parasitol., 174, 26-35.
[Pascal 2006] Pascal, J.M.; Tsodikov, O.V.; Hura, G.L.; Song, W.; Cotner, E.A.; Classen, S.; Tomkinson, A.E.; Tainer, J.A.; Ellenberger, T. A flexible interface between DNA ligase and PCNA supports conformational switching and efficient ligation of DNA (2006), Mol. Cell., 24, 279-291.
[Kiyonari 2007] Kiyonari, S.; Kamigochi, T.; Ishino, Y. A single amino acid substitution in the DNA-binding domain of Aeropyrum pernix DNA ligase impairs its interaction with proliferating cell nuclear antigen (2007), Extremophiles, 11, 675-684.
[Jeon 2003] Jeon, S.J.; Ishikawa, K. A novel ADP-dependent DNA ligase from Aeropyrum pernix K1 (2003), FEBS Lett., 550, 69-73.
[Wang 2013] Wang, Y.; Xie, J.J.; Han, Z.; Liu, J.H.; Liu, X.P. Expression, purification and biochemical characterization of Methanocaldococcus jannaschii DNA ligase (2013), Protein Expr. Purif., 87, 79-86.
[Williamson 2016] Williamson, A.; Hjerde, E.; Kahlke, T. Analysis of the distribution and evolution of the ATP-dependent DNA ligases of bacteria delineates a distinct phylogenetic group Lig E (2016), Mol. Microbiol., 99, 274-290 .